Ingenuity pathway analysis of differentially enriched proteins
Dysregulation of protein SUMOylation networks in Huntington’s disease R6/2 mouse striatum. Marketta Kachemov, et al. Brain. 2025 Apr;148(4). PMC11969464, F2

Ingenuity pathway analysis of differentially enriched proteins. Significantly differentially enriched proteins from the normalized SUMO-enriched dataset overlaid on the synaptogenesis signalling pathway include CACNA2D2, EPHA4, GRIN1 (NMDZ1), GRM5, NAPG, PRKAR1A, PRKCE, RAC1 and SYT7 (outlined in pink), although other proteins were observed. Darker orange colours indicate greater predicted activation states, while darker blue colours indicate greater predicted inhibition

Candidate Homo sapiens genes, from OCR of the figure and alias matching: RELN, VAMP2, SNAR-E, SNAP25, BDNF, APOE, ERC2, CRK, PLG, BAD, CLASP2, MTOR, MARCKS, RASGRF1, SYNGAP1, RAPGEF1, CTNND1, AFDN, TLN1, RAF1, BRAF, MAPK14, DLG4, FARP1, CDK5, CFL1
